TSLP promoting B cell proliferation and polarizing follicular helper T cell as a therapeutic target in IgG4-related disease
TSLP promoting B cell proliferation and polarizing follicular helper T cell as a therapeutic target in IgG4-related disease. Hui Lu, et al. J Transl Med. 2022;20:414. PMC9461269, F6

Schematic diagram of TSLP in the initiation of IgG4-RD. Unknown triggers promote epithelial cells or fibroblasts to release TSLP. TSLP binds to the receptors TSLPR and IL7Ra on B cells, activating JAK-STAT signaling pathway and encouraging the proliferation and IgG4 antibody secretion of B cells. Activated B cells upregulated the expression of OX40L and enhance the differentiation of Tfh cells

Candidate Homo sapiens genes, from OCR of the figure and alias matching: TSLP, CRLF2, TNFRSF4, TNFSF4, TRBV20OR9-2, TRA, TRB, TRD, TRG, HLA-C, IL7R
